Glycolate biosynthesis in Yersinia pestis

Class: Organic acid metabolism

Sub-pathway: glycolate from 2-phosphoglycolate
Step 1 of 1: Phosphoglycolate phosphatase, gene gph (YPO0156), UniProt Q8ZJF3, EC 3.1.3.18
  2-phosphoglycolate + H2O = glycolate + phosphate [RHEA:14369]
  Cofactors: Mg(2+), chloride
  Evidence for the pathway: by sequence model
